Reactions of a pathway with the enzymes measured for them
1. D-Glyceraldehyde 3-phosphate <-> Glycerone phosphate
   triose-phosphate isomerase (EC 5.3.1.1): Clostridium perfringens tpiA (Q8XKU1); Deinococcus radiodurans tpiA (Q9RUP5); Entamoeba histolytica TPI (O02611); Equus caballus; Escherichia coli tpiA (P0A858); Gallus gallus TPI1 (P00940); Gemmata obscuriglobus A0A0M3KL18; Helicobacter pylori tpiA (P56076); Homo sapiens TPI1 (P60174); Mus musculus Tpi1 (P17751); Nostoc punctiforme tpiA (B2JA20); Oryctolagus cuniculus TPI1 (P00939); Oryza sativa TPI (P48494); Plasmodium falciparum TPI (Q07412); Rattus norvegicus Tpi1 (P48500); Saccharomyces cerevisiae TPI1 (P00942); Streptomyces coelicolor tpiA (Q9Z520); Sulfolobus solfataricus tpiA (Q97VM8); Trypanosoma P04789, P52270; Trypanosoma brucei brucei P04789; Trypanosoma cruzi P52270; Ustilago maydis UMAG_03299 (A0A0D1DYK6)
   activators (+): Mg2+
   inhibitors (-): 2-Phosphoglycolate; ADP; AMP; ATP; Arsenate; Glycerate 3-phosphate; Phosphoenolpyruvate; Phosphoglycolohydroxamate; sn-Glycerol 3-phosphate
2. S-Adenosyl-L-methionine + myo-Inositol <-> S-Adenosyl-L-homocysteine + 1-O-Methyl-myo-inositol
   inositol 1-methyltransferase (EC 2.1.1.40): Pisum sativum
3. S-Adenosyl-L-methionine + myo-Inositol <-> S-Adenosyl-L-homocysteine + 3-O-Methyl-myo-inositol
   inositol 3-methyltransferase (EC 2.1.1.39): Vinca minor
4. CDP-1,2-diacylglycerol + myo-Inositol <-> CMP + 1-Phosphatidyl-D-myo-inositol
   CDP-diacylglycerol---inositol 3-phosphatidyltransferase (EC 2.7.8.11): Arabidopsis thaliana PIS1 (Q8LBA6); Canis familiaris; Rattus norvegicus Cdipt (P70500); Saccharomyces cerevisiae PIS1 (P06197)
   inhibitors (-): Ca2+
   cofactors: Mg2+; Mn2+
5. H2O + D-myo-Inositol 1,3-bisphosphate <-> Phosphate + 1D-myo-Inositol 1-phosphate
   phosphatidylinositol-3-phosphatase (EC 3.1.3.64): Rattus norvegicus
6. H2O + myo-Inositol hexakisphosphate <-> Phosphate + D-myo-Inositol 1,2,4,5,6-pentakisphosphate
   3-phytase (EC 3.1.3.8): Bacillus subtilis
   multiple inositol-polyphosphate phosphatase (EC 3.1.3.62): Gallus gallus MINPP1 (F1NPQ2); Homo sapiens MINPP1 (Q9UNW1)
7. H2O + myo-Inositol hexakisphosphate <-> Phosphate + Inositol 1,2,3,4,5-pentakisphosphate
8. ADP + myo-Inositol hexakisphosphate <-> ATP + 1D-myo-Inositol 1,3,4,5,6-pentakisphosphate
   inositol-pentakisphosphate 2-kinase (EC 2.7.1.158): Homo sapiens IPPK (Q9H8X2)
9. ATP + 1D-myo-Inositol 3,4,5,6-tetrakisphosphate <-> ADP + 1D-myo-Inositol 1,3,4,5,6-pentakisphosphate
   inositol-tetrakisphosphate 1-kinase (EC 2.7.1.134): Bos taurus ITPK1 (P0C0T1); Homo sapiens ITPK1 (Q13572), LAMC2 (Q13752); Rattus norvegicus
   inhibitors (-): 1D-myo-Inositol 1,3,4,5,6-pentakisphosphate; 1D-myo-Inositol 1,3,4,5-tetrakisphosphate; 1D-myo-Inositol 1,3,4,6-tetrakisphosphate; 1D-myo-Inositol 1,3,4-trisphosphate; 1D-myo-Inositol 3,5,6-trisphosphate; D-chiro-Inositol 2,3,4,5-tetrakisphosphate; D-myo-Inositol 1,4,5-trisphosphate
10. ATP + 2-Deoxy-5-keto-D-gluconic acid <-> ADP + 2-Deoxy-5-keto-D-gluconic acid 6-phosphate
11. ATP + 1-Phosphatidyl-1D-myo-inositol 5-phosphate <-> ADP + 1-Phosphatidyl-D-myo-inositol 4,5-bisphosphate
   1-phosphatidylinositol-5-phosphate 4-kinase (EC 2.7.1.149): Homo sapiens PIP4K2A (P48426), PIP4K2B (P78356)
12. H2O + D-myo-Inositol 1,2-cyclic phosphate <-> D-myo-Inositol 1,4,5-trisphosphate
   phosphoinositide phospholipase C (EC 3.1.4.11): Mammalia
13. NAD+ + D-chiro-Inositol <-> NADH + H+ + 2D-2,3,5/4,6-Pentahydroxycyclohexanone
   D-chiro-inositol 1-dehydrogenase (EC 1.1.1.369): Bacillus subtilis iolG (P26935)
14. H2O + 1-Phosphatidyl-D-myo-inositol <-> 1,2-Diacyl-sn-glycerol + 1D-myo-Inositol 1-phosphate
15. ATP + 1-Phosphatidyl-D-myo-inositol <-> ADP + 1-Phosphatidyl-1D-myo-inositol 4-phosphate
   1-phosphatidylinositol 4-kinase (EC 2.7.1.67): Homo sapiens PI4KA (P42356); Rattus norvegicus
   cofactors: Mg2+
16. ATP + 1-Phosphatidyl-D-myo-inositol <-> ADP + 1-Phosphatidyl-1D-myo-inositol 3-phosphate
   phosphatidylinositol 3-kinase (EC 2.7.1.137): Bos taurus PIK3CA (P32871); Homo sapiens PIK3C2A (O00443)
   inhibitors (-): LY294002; Wortmannin
   cofactors: Mg2+
17. H2O + 1D-myo-Inositol 1-phosphate <-> Phosphate + myo-Inositol
   inositol-phosphate phosphatase (EC 3.1.3.25): Actinidia deliciosa Q5U789; Archaeoglobus fulgidus; Bos taurus IMPA1 (P20456); Escherichia coli; Homo sapiens IMPA1 (P29218); Lilium longiflorum; Methanocaldococcus jannaschii suhB (Q57573); Rattus norvegicus; Saccharomyces cerevisiae; Thermotoga maritima
   inositol-1,4-bisphosphate 1-phosphatase (EC 3.1.3.57): Bos taurus INPP1 (P21327)
   inhibitors (-): (1S)-phosphoryloxy-(2R,4S)-dihydroxycyclohexane; Ca2+; Li+; Phosphate; Zn2+
   cofactors: Mg2+
18. 2-Deoxy-5-keto-D-gluconic acid 6-phosphate <-> Glycerone phosphate + 3-Oxopropanoate
19. H2O + 1-Phosphatidyl-D-myo-inositol 4,5-bisphosphate <-> 1,2-Diacyl-sn-glycerol + D-myo-Inositol 1,4,5-trisphosphate
   phosphoinositide phospholipase C (EC 3.1.4.11): Bos taurus PLCB1 (P10894); Homo sapiens PLCB2 (Q00722), PLCD3 (Q8N3E9); Mammalia; Oryctolagus cuniculus; Rattus norvegicus Plcb1 (P10687), Plcd1 (P10688), RHOA (P61586), Plce1 (Q99P84)
   activators (+): 1,2-Diacyl-sn-glycerol 3-phosphate; Ca2+; RhoA
   cofactors: Ca2+
20. H2O + 1-Phosphatidyl-D-myo-inositol 4,5-bisphosphate <-> Phosphate + 1-Phosphatidyl-1D-myo-inositol 4-phosphate
   phosphoinositide 5-phosphatase (EC 3.1.3.36): Arabidopsis thaliana IP5P14 (Q9SKB7); Homo sapiens INPP5B (P32019); Oryctolagus cuniculus
   inositol-phosphate phosphatase (EC 3.1.3.25): Homo sapiens
   activators (+): Mg2+
   cofactors: Mg2+
21. ATP + 1-Phosphatidyl-D-myo-inositol 4,5-bisphosphate <-> ADP + Phosphatidylinositol-3,4,5-trisphosphate
   phosphatidylinositol-4,5-bisphosphate 3-kinase (EC 2.7.1.153): Homo sapiens IPMK (Q8NFU5); Rattus norvegicus Ipmk (Q99NI4); Saccharomyces cerevisiae ARG82 (P07250)
22. H2O + D-myo-Inositol 1,4,5-trisphosphate <-> Phosphate + 1D-myo-Inositol 1,4-bisphosphate
   phosphoinositide 5-phosphatase (EC 3.1.3.36): Schizosaccharomyces pombe syj1 (O43001)
   inositol-polyphosphate 5-phosphatase (EC 3.1.3.56): Arabidopsis thaliana IP5P12 (O80560), IP5P14 (Q9SKB7), IP5P13 (Q9SYK4); Bos taurus; Rattus norvegicus
   activators (+): Mg2+
   inhibitors (-): 2,3-Bisphosphoglycerate; Ca2+; Inositol 3,5,6-trisphosphate
   cofactors: Co2+; Mg2+; Mn2+; Ni2+
23. ATP + D-myo-Inositol 1,4,5-trisphosphate <-> ADP + 1D-myo-Inositol 1,3,4,5-tetrakisphosphate
   inositol-trisphosphate 3-kinase (EC 2.7.1.127): Rattus norvegicus Itpkc (Q80ZG2)
   activators (+): Calmodulin
   cofactors: Ca2+
24. ATP + D-myo-Inositol 1,4,5-trisphosphate <-> ADP + 1D-myo-Inositol 1,4,5,6-tetrakisphosphate
   inositol-polyphosphate multikinase (EC 2.7.1.151): Arabidopsis thaliana; Homo sapiens IPMK (Q8NFU5)
25. ATP + 1-Phosphatidyl-1D-myo-inositol 4-phosphate <-> ADP + 1-Phosphatidyl-D-myo-inositol 4,5-bisphosphate
   1-phosphatidylinositol-4-phosphate 5-kinase (EC 2.7.1.68): Homo sapiens; Mus musculus Pip5k1c (O70161), Pip5k1b (P70181), Pip5k1a (P70182); Rattus norvegicus
   cofactors: Mg2+
26. ATP + 1-Phosphatidyl-1D-myo-inositol 4-phosphate <-> ADP + 1-Phosphatidyl-1D-myo-inositol 3,4-bisphosphate
   phosphatidylinositol-4-phosphate 3-kinase (EC 2.7.1.154): Homo sapiens PIK3C2A (O00443)
   cofactors: Mg2+
27. H2O + 1-Phosphatidyl-1D-myo-inositol 3-phosphate <-> Phosphate + 1-Phosphatidyl-D-myo-inositol
   phosphatidylinositol-3-phosphatase (EC 3.1.3.64): Homo sapiens MTM1 (Q13496)
28. 1-Phosphatidyl-1D-myo-inositol 3-phosphate <-> Phosphatidylinositol-3,4,5-trisphosphate
29. ATP + 1-Phosphatidyl-1D-myo-inositol 3-phosphate <-> ADP + 1-Phosphatidyl-1D-myo-inositol 3,5-bisphosphate
30. ATP + myo-Inositol <-> ADP + 1D-myo-Inositol 1-phosphate
31. NAD+ + myo-Inositol <-> NADH + H+ + 2,4,6/3,5-Pentahydroxycyclohexanone
   inositol 2-dehydrogenase (EC 1.1.1.18): Bacillus subtilis iolG (P26935)
32. O2 + myo-Inositol <-> H2O + D-Glucuronate
   inositol oxygenase (EC 1.13.99.1): Homo sapiens MIOX (Q9UGB7); Mus musculus Miox (Q9QXN5); Rattus norvegicus Miox (Q9QXN4); Sus scrofa MIOX (Q8WN98)
33. ATP + myo-Inositol <-> ADP + 1D-myo-Inositol 3-phosphate
34. NAD+ + Coenzyme A + 3-Oxopropanoate <-> NADH + H+ + CO2 + Acetyl-CoA
   malonate-semialdehyde dehydrogenase (acetylating) (EC 1.2.1.18): Prototheca zopfii; Rattus norvegicus Aldh6a1 (Q02253)
   methylmalonate-semialdehyde dehydrogenase (acylating) (EC 1.2.1.27): Bacillus subtilis iolA (P42412)
35. NADP+ + Coenzyme A + 3-Oxopropanoate <-> H+ + NADPH + CO2 + Acetyl-CoA
36. H2O + Phosphatidylinositol-3,4,5-trisphosphate <-> Phosphate + 1-Phosphatidyl-D-myo-inositol 4,5-bisphosphate
   phosphatidylinositol-3,4,5-trisphosphate 3-phosphatase (EC 3.1.3.67): Rattus norvegicus Ptprq (O88488)
37. H2O + 1D-myo-Inositol 1,4-bisphosphate <-> Phosphate + myo-Inositol 4-phosphate
   inositol-1,4-bisphosphate 1-phosphatase (EC 3.1.3.57): Bos taurus INPP1 (P21327); Rattus norvegicus
   3'(2'),5'-bisphosphate nucleotidase (EC 3.1.3.7): Escherichia coli cysQ (P22255); Mus musculus Bpnt1 (Q9Z0S1); Rattus norvegicus Bpnt1 (Q9Z1N4); Saccharomyces cerevisiae MET22 (P32179)
   activators (+): Mg2+
   inhibitors (-): Ca2+; Li+; Mn2+
   cofactors: Mg2+
38. H2O + 1D-myo-Inositol 1,3,4,5-tetrakisphosphate <-> Phosphate + 1D-myo-Inositol 1,3,4-trisphosphate
   phosphoinositide 5-phosphatase (EC 3.1.3.36): Homo sapiens INPPL1 (O15357); Schizosaccharomyces pombe syj1 (O43001)
   cofactors: Mg2+
39. H2O + 1D-myo-Inositol 1,3,4,5-tetrakisphosphate <-> Phosphate + D-myo-Inositol 1,4,5-trisphosphate
40. H2O + 1D-myo-Inositol 1,3,4,5-tetrakisphosphate <-> Phosphate + 1D-myo-Inositol 1,4,5-triphosphate
   multiple inositol-polyphosphate phosphatase (EC 3.1.3.62): Homo sapiens
41. ATP + 1D-myo-Inositol 1,4,5,6-tetrakisphosphate <-> ADP + 1D-myo-Inositol 1,3,4,5,6-pentakisphosphate
   inositol-polyphosphate multikinase (EC 2.7.1.151): Arabidopsis thaliana IPK2a (Q9LY23)
42. H2O + 1-Phosphatidyl-1D-myo-inositol 3,4-bisphosphate <-> Phosphate + 1-Phosphatidyl-1D-myo-inositol 3-phosphate
43. 2,4,6/3,5-Pentahydroxycyclohexanone <-> H2O + 3,5/4-Trihydroxycyclohexa-1,2-dione
44. 1D-myo-Inositol 3-phosphate <-> D-Glucose 6-phosphate
   inositol-3-phosphate synthase (EC 5.5.1.4): Arabidopsis thaliana IPS1 (P42801), IPS2 (Q38862), IPS3 (Q9LX12); Arthrospira platensis; Euglena gracilis; Oryza sativa RINO1 (O64437); Pinus ponderosa; Rattus norvegicus Isyna1 (Q6AYK3); Saccharomyces cerevisiae INO1 (P11986); Vigna radiata MIPS (A8WEL5)
   activators (+): K+; Li+; NH4+; Na+
   inhibitors (-): 2-Deoxy-D-glucose 6-phosphate; 2-Deoxyglucitol 6-phosphate; 2-Deoxyglucose 6-phosphate; Ca2+; Mg2+
   cofactors: NAD+
45. H2O + 1D-myo-Inositol 3-phosphate <-> Phosphate + myo-Inositol
   inositol-phosphate phosphatase (EC 3.1.3.25): Bos taurus IMPA1 (P20456); Escherichia coli; Homo sapiens IMPA1 (P29218); Lilium longiflorum; Rattus norvegicus Impa1 (P97697)
   activators (+): Mg2+
   inhibitors (-): Ca2+; Cu2+; Li+; Mn2+; myo-Inositol 4-phosphate
   cofactors: Mg2+
46. H2O + myo-Inositol 4-phosphate <-> Phosphate + myo-Inositol
   inositol-phosphate phosphatase (EC 3.1.3.25): Bos taurus IMPA1 (P20456); Rattus norvegicus
   activators (+): Mg2+
   inhibitors (-): Li+
   cofactors: Mg2+
47. H2O + 1D-myo-Inositol 1,3,4-trisphosphate <-> Phosphate + D-myo-Inositol 3,4-bisphosphate
   inositol-1,4-bisphosphate 1-phosphatase (EC 3.1.3.57): Bos taurus INPP1 (P21327)
   3'(2'),5'-bisphosphate nucleotidase (EC 3.1.3.7): Mus musculus Bpnt1 (Q9Z0S1)
   inhibitors (-): 1D-myo-Inositol 1,4-bisphosphate; Li+
   cofactors: Mg2+
48. ATP + 1D-myo-Inositol 1,3,4-trisphosphate <-> ADP + 1D-myo-Inositol 1,3,4,5-tetrakisphosphate
   inositol-1,3,4-trisphosphate 5/6-kinase (EC 2.7.1.159): Bos taurus ITPK1 (P0C0T1)
49. ATP + 1D-myo-Inositol 1,3,4-trisphosphate <-> ADP + 1D-myo-Inositol 1,3,4,6-tetrakisphosphate
   inositol-1,3,4-trisphosphate 5/6-kinase (EC 2.7.1.159): Homo sapiens ITPK1 (Q13572)
   inositol-trisphosphate 3-kinase (EC 2.7.1.127): Rattus norvegicus Itpka (P17105), Itpkb (P42335), Itpkc (Q80ZG2)
50. H2O + D-myo-Inositol 3,4-bisphosphate <-> Phosphate + 1D-myo-Inositol 3-phosphate
51. ATP + 1D-myo-Inositol 1,3,4,6-tetrakisphosphate <-> ADP + 1D-myo-Inositol 1,3,4,5,6-pentakisphosphate
   inositol-polyphosphate multikinase (EC 2.7.1.151): Homo sapiens IPMK (Q8NFU5)

Pathway: Inositol phosphate metabolism (SABIO-RK).
Class: Carbohydrate Metabolism